Relations of Homo sapiens CES1P2 in Comparative Toxicogenomics Database, through Pathway Commons

CES1P2 is affected by malathion [PMID 37047231].